# MICB-KLRK1-HCST complex

Organism: Homo sapiens
Source: CORUM
Purification: affinity chromatography technology
Reference: PMID 11239445

The ULBPs and the MICs share the property of binding to the NKG2D/DAP10 receptor and provide a positive signal for NK cell activation and cytotoxicity that can override the negative signal mediated by MHC class I/KIR engagement.

Subunits (3):
- MICB (MHC class I polypeptide-related sequence B): MHC class I polypeptide-related sequence B
- KLRK1 (killer cell lectin like receptor K1): NKG2-D type II integral membrane protein
- HCST (hematopoietic cell signal transducer): Hematopoietic cell signal transducer

Functions: immune response
